MNXR115033: protein-S-isoprenylcysteine O-methyltransferase

Reaction: S-adenosyl-L-homocysteine (MNXM1102167) + a factor (MNXM726294) = S-adenosyl-L-methionine (MNXM1363767) + a [protein] C-terminal S-farnesyl-L-cysteine (MNXM741314)
Mass and charge balanced.
Compounds:
- S-adenosyl-L-homocysteine (MNXM1102167; chebi:57856), C14H20N6O5S, charge 0, SMILES NC1=NC=NC2=C1N=CN2[C@@H]1O[C@H](CSCC[C@H]([NH3+])C(=O)[O-])[C@@H](O)[C@H]1O
- a factor (MNXM726294; metacycM:CPD-10692), C21H34N2O3S*2, charge 0, SMILES [*]N[C@@H]([*])C(=O)N[C@@H](CSC/C=C(\C)CC/C=C(\C)CCC=C(C)C)C(=O)OC
- S-adenosyl-L-methionine (MNXM1363767; chebi:59789), C15H23N6O5S, charge 1, SMILES C[S+](CC[C@H]([NH3+])C(=O)[O-])C[C@H]1O[C@@H](N2C=NC3=C2N=CN=C3N)[C@H](O)[C@@H]1O
- a [protein] C-terminal S-farnesyl-L-cysteine (MNXM741314; metacycM:PROTEIN-C-TERMINAL-S-ETC-CYSTEINE), C20H31N2O3S*2, charge -1, SMILES [*]N[C@@H]([*])C(=O)N[C@@H](CSC/C=C(\C)CC/C=C(\C)CCC=C(C)C)C(=O)[O-]
EC numbers: 2.1.1.100 (protein-S-isoprenylcysteine O-methyltransferase)

The same reaction in each source database:
- MetaCyc 2.1.1.100-RXN: S-adenosyl-L-methionine + a [protein] C-terminal S-farnesyl-L-cysteine => a [protein] C-terminal S-farnesyl-L-cysteine methyl ester + S-adenosyl-L-homocysteine
